Regulon: CcpC regulon
Organism: Bacillus subtilis 168
Source: DBTBS 4.1
Positions: relative to the transcription start
carbon catabolite and anaerobic repression of citB and citZ
Regulator gene: transcriptional repressor of citB and citZ
Factor type: LysR family

Repressed targets (3):
Operon ykuJK-ykzF-ykuL-ccpC
  - ccpC, transcriptional repressor of citB and citZ: SigA promoter, site GGGAGATAAGAAAAACTTATTGATA at -10:+15, Kim HJ, et al. (2002): GS FT
- citB, aconitate hydratase (bifunctional aconitase): SigA promoter, site TCATAAGTCGAACTTATTGTATTT at -75:-52, Jourlin-Castelli C, et al. (2000): GS FT; SigA promoter, site TGATATTTACTTATGTATG at -35:-22, Jourlin-Castelli C, et al. (2000): GS FT
Operon citZ-icd-mdh
  - citZ, citrate synthase II: SigA promoter, site ATAATGAGAATAGGCT at -11:+5, Jourlin-Castelli C, et al. (2000): RG GS FT; Kim HJ, et al. (2002): PE DB RG SDM FT; SigA promoter, site TTATAAAAATTTGTTATGTTCTTT at +21:+44, Jourlin-Castelli C, et al. (2000): RG GS FT; Kim HJ, et al. (2002): PE DB RG SDM FT
